IGKV1-6 (Homo sapiens): relations recorded in Comparative Toxicogenomics Database

IGKV1-6 is affected by 2,2',4,4'-Tetrabromodiphenyl ether [PMID 31675489]; 2,4,6-tribromophenol [PMID 31675489]; 2,4-dibromophenyl 2,4,6-tribromophenyl ether [PMID 31675489]; 3,3',5,5'-tetrabromobisphenol A [PMID 31675489]; decabromodiphenyl ether [PMID 31675489].